Curated chemical-gene interactions, Comparative Toxicogenomics Database
Organism: Rattus norvegicus

Interactions in context:
- the compound inhibits the reaction [Reserpine results in decreased expression of BDNF protein] (PMID 33279466)
- the compound inhibits the reaction [Reserpine results in increased expression of TNF protein] (PMID 33279466)

Effects on cell and tissue processes:
- the compound inhibits the reaction [[Reserpine affects dopamine metabolic process] which results in decreased abundance of Dopamine], in Cerebral Cortex (PMID 33279466)
- the compound inhibits the reaction [[Reserpine affects dopamine metabolic process] which results in decreased abundance of Dopamine], in Hippocampus (PMID 33279466)
- the compound inhibits the reaction [[Reserpine affects dopamine metabolic process] which results in increased abundance of 3,4-Dihydroxyphenylacetic Acid], in Cerebral Cortex (PMID 33279466)
- the compound inhibits the reaction [[Reserpine affects dopamine metabolic process] which results in increased abundance of 3,4-Dihydroxyphenylacetic Acid], in Hippocampus (PMID 33279466)
- the compound inhibits the reaction [[Reserpine affects dopamine metabolic process] which results in increased abundance of Homovanillic Acid], in Cerebral Cortex (PMID 33279466)
- the compound inhibits the reaction [[Reserpine affects dopamine metabolic process] which results in increased abundance of Homovanillic Acid], in Hippocampus (PMID 33279466)
- the compound inhibits the reaction [[Reserpine affects glutathione metabolic process] which results in decreased abundance of Glutathione], in Cerebral Cortex (PMID 33279466)
- the compound inhibits the reaction [[Reserpine affects glutathione metabolic process] which results in decreased abundance of Glutathione], in Hippocampus (PMID 33279466)
- the compound inhibits the reaction [[Reserpine affects lipid catabolic process] which results in increased abundance of Malondialdehyde], in Cerebral Cortex (PMID 33279466)
- the compound inhibits the reaction [[Reserpine affects lipid catabolic process] which results in increased abundance of Malondialdehyde], in Hippocampus (PMID 33279466)
- the compound inhibits the reaction [Reserpine results in decreased locomotion involved in locomotory behavior] (PMID 33279466)
- the compound inhibits the reaction [[Reserpine affects norepinephrine metabolic process] which results in decreased abundance of Norepinephrine], in Cerebral Cortex (PMID 33279466)
- the compound inhibits the reaction [[Reserpine affects norepinephrine metabolic process] which results in decreased abundance of Norepinephrine], in Hippocampus (PMID 33279466)
- the compound inhibits the reaction [[Reserpine affects serotonin metabolic process] which results in decreased abundance of Serotonin], in Cerebral Cortex (PMID 33279466)
- the compound inhibits the reaction [[Reserpine affects serotonin metabolic process] which results in decreased abundance of Serotonin], in Hippocampus (PMID 33279466)
- the compound inhibits the reaction [[Reserpine affects serotonin metabolic process] which results in increased abundance of Hydroxyindoleacetic Acid], in Cerebral Cortex (PMID 33279466)
- the compound inhibits the reaction [[Reserpine affects serotonin metabolic process] which results in increased abundance of Hydroxyindoleacetic Acid], in Hippocampus (PMID 33279466)

Compound: cerebrolysin (MeSH C006952)
